human milk oligosaccharide degradation locus of Akkermansia muciniphila CSUN-19 (PUL0728)
============================================================

Experimentally studied polysaccharide utilization locus (dbCAN-PUL).
Substrate: human milk oligosaccharide
Direction: degradation
Organism: Akkermansia muciniphila CSUN-19
Genome: JABDHV010000033.1, 5144-33037
Loci: HHJ01_10845-HHJ01_10930
Evidence: HPAEC-PAD, SDS-PAGE, clone and expression
PMID: 38299857
CAZyme families: CBM50,GH27,GH29,GH2|CBM32,GH33
Paper: Mechanism of 2'-fucosyllactose degradation by human-associated Akkermansia. 38299857, J Bacteriol. 2024 Feb 22;206(2):e0033423. doi: 10.1128/jb.00334-23. Epub 2024 Feb 1.

Among the first microorganisms to colonize the human gut of breastfed infants are bacteria capable of fermenting human milk oligosaccharides (HMOs). One of the most abundant HMOs, 2'-fucosyllactose (2'-FL), may specifically drive bacterial colonization of the intestine. Recently, differential growth has been observed across multiple species of Akkermansia on various HMOs including 2'-FL. In culture, we found growth of two species, A. muciniphila Muc(T) and A. biwaensis CSUN-19,on HMOs corresponded to a decrease in the levels of 2'-FL and an increase in lactose, indicating that the first step in 2'-FL catabolism is the cleavage of fucose. Using phylogenetic analysis and transcriptional profiling, we found that the number and expression of fucosidase genes from two glycoside hydrolase (GH) families, GH29 and GH95, vary between these two species. During the mid-log phase of growth, the expression of several GH29 genes was increased by 2'-FL in both species, whereas the GH95 genes were induced only in A. muciniphila. We further show that one putative fucosidase and a beta-galactosidase from A. biwaensis are involved in the breakdown of 2'-FL. Our findings indicate that the plasticity of GHs of human-associated Akkermansia sp. enables access to additional growth substrates present in HMOs, including 2'-FL. Our work highlights the potential for Akkermansia to influence the development of the gut microbiota early in life and expands the known metabolic capabilities of this important human symbiont.IMPORTANCEAkkermansia are mucin-degrading specialists widely distributed in the human population. Akkermansia biwaensis has recently been observed to have enhanced growth relative to other human-associated Akkermansia on multiple human milk oligosaccharides (HMOs). However, the mechanisms for enhanced growth are not understood. Here, we characterized the phylogenetic diversity and function of select genes involved in the growth of A. biwaensis on 2'-fucosyllactose (2'-FL), a dominant HMO. Specifically, we demonstrate that two genes in a genomic locus, a putative beta-galactosidase and alpha-fucosidase, are likely responsible for the enhanced growth on 2'-FL. The functional characterization of A. biwaensis growth on 2'-FL delineates the significance of a single genomic locus that may facilitate enhanced colonization and functional activity of select Akkermansia early in life.

Genes in order:

HHJ01_10845, 1-705 (-): L,D-transpeptidase family protein
HHJ01_10850, 736-1218 (-): CAZyme, CBM50
HHJ01_10855, 1287-2102 (-): TatD family hydrolase
HHJ01_10860, 2227-3294 (+): lipid A deacylase LpxR family protein
HHJ01_10865, 3437-7237 (+): CAZyme, GH2 + CBM32
HHJ01_10870, 7586-8278 (-): hypothetical protein
HHJ01_10875, 8291-9295 (-): hypothetical protein
HHJ01_10880, 9406-10821 (-): CAZyme, GH29
HHJ01_10885, 11167-13524 (-): CAZyme, GH33
HHJ01_10890, 13406-14308 (-): hypothetical protein
HHJ01_10895, 14503-17181 (+): signal transduction protein, HisKA,HATPase_c
HHJ01_10900, 17201-17899 (+): transcription factor, Trans_reg_C
HHJ01_10905, 18050-18829 (+): transporter, TC 1.B.71.1.5
HHJ01_10910 (kdpA), 18947-20647 (+): transporter, TC 3.A.3.7.2
HHJ01_10915 (kdpB), 20681-22792 (+): transporter, TC 3.A.3.7.2
HHJ01_10920 (kdpC), 22822-23388 (+): transporter, TC 3.A.3.7.2
HHJ01_10925, 23538-25139 (-): CAZyme, GH27
HHJ01_10930 (clpB), 25312-27894 (+): transporter, TC 3.A.9.1.2